One subsystem of iECUMN_1333, a genome-scale metabolic model of Escherichia coli UMN026: 1 reaction and 2 genes.

1. Glutamate synthase (NADPH), EC 1.4.1.13
   2-Oxoglutarate + L-Glutamine + H+ + Nicotinamide adenine dinucleotide phosphate - reduced → 2 L-Glutamate + Nicotinamide adenine dinucleotide phosphate  (cytosol)
   Genes: gltB [ECUMN_3692] and gltD [ECUMN_3693]

Subsystem: Glutamate metabolism